SREBF2
Type: protein
Organism: Homo sapiens
Identifier: Q12772
Protein name: Sterol regulatory element-binding protein 2

Curated causal relations that act on it:
MBTPS1 (Membrane-bound transcription factor site-1 protease) up-regulates the activity of SREBF2 by cleavage.
  Evidence (PMID 10644685; Cricetulus griseus, CHO cell): We present evidence that SKI-1 processes peptides mimicking the cleavage sites of the SKI-1 prosegment, pro-brain-derived neurotrophic factor, and the sterol regulatory element-binding protein SREBP-2

MBTPS2 (Membrane-bound transcription factor site-2 protease) up-regulates the activity of SREBF2 by cleavage.
  Evidence (PMID 10419520; Cricetulus griseus, CHO cell): In order to activate transcription, the NH2-terminal domain of the SREBP must be released from the membrane so that it can enter the nucleus. This release has been studied most extensively for one of the SREBPs, namely, SREBP-2. However, the mechanism appears to be similar for the other SREBPs (SREBP-1a and -1c) (1). Release of the NH2-terminal domain is accomplished by a two-step proteolytic event that is regulated by sterols (3). In sterol-depleted mammalian cells, this proteolysis is initiated by the Site-1 protease (S1P), which cleaves human SREBP-2 between the Leu522-Ser523 bond in the sequence RSVL S (4). This cleavage requires formation of a complex between SREBP and SCAP, a polytopic membrane protein of the ER, and it is prevented when this complex is disrupted

ERK1/2 (protein family: MAPK3, MAPK1) up-regulates SREBF2 by phosphorylation.
  Evidence (PMID 14988395; Homo sapiens; inferred from 70% family members): Insulin-activated erk-mitogen-activated protein kinases phosphorylate sterol regulatory element-binding protein-2 at serine residues 432 and 455 in vivo.Further characterization by electrophoretic mobility shift assay and promoter reporter gene analyses revealed that phosphorylation does not influence protein/dna interaction, but enhances trans-activity.

Gbeta (protein family: GNB5, GNB3, GNB1, GNB2, GNB4) up-regulates SREBF2 by phosphorylation.
  Evidence (PMID 14988395; Homo sapiens; inferred from 70% family members): Insulin-activated erk-mitogen-activated protein kinases phosphorylate sterol regulatory element-binding protein-2 at serine residues 432 and 455 in vivo.Further characterization by electrophoretic mobility shift assay and promoter reporter gene analyses revealed that phosphorylation does not influence protein/dna interaction, but enhances trans-activity.

MAPK1 (Mitogen-activated protein kinase 1) up-regulates SREBF2 by phosphorylation at Ser432 (NQNVLLMsPPASDSG), Ser455 (SIDSEPGsPLLDDAK).
  Evidence (PMID 14988395; Homo sapiens): Insulin-activated erk-mitogen-activated protein kinases phosphorylate sterol regulatory element-binding protein-2 at serine residues 432 and 455 in vivo.Further characterization by electrophoretic mobility shift assay and promoter reporter gene analyses revealed that phosphorylation does not influence protein/dna interaction, but enhances trans-activity.

MAPK3 (Mitogen-activated protein kinase 3) up-regulates SREBF2 by phosphorylation at Ser432 (NQNVLLMsPPASDSG), Ser455 (SIDSEPGsPLLDDAK).
  Evidence (PMID 14988395; Homo sapiens): Insulin-activated erk-mitogen-activated protein kinases phosphorylate sterol regulatory element-binding protein-2 at serine residues 432 and 455 in vivo.Further characterization by electrophoretic mobility shift assay and promoter reporter gene analyses revealed that phosphorylation does not influence protein/dna interaction, but enhances trans-activity.

SCAP (Sterol regulatory element-binding protein cleavage-activating protein) up-regulates the activity of SREBF2 by relocalization.
  Evidence (PMID 12202038; Cricetulus griseus, CHO cell): SCAP contains two domains: an NH2-terminal membrane attachment domain with eight membrane-spanning helices (Nohturfft et al., 1998b) and a long COOH-terminal extension that contains multiple copies of a WD40 repeat sequence, which forms a propeller-like structure that binds to the COOH-terminal domains of the SREBPs, thereby permitting the escort function

RNF139 (E3 ubiquitin-protein ligase RNF139) down-regulates the quantity of SREBF2 by ubiquitination.
  Evidence (PMID 20068067; Homo sapiens, HEK-293 cell): Induction of TRC8 destabilized the precursor forms of the transcription factors SREBP-1 and SREBP-2. TRC8 destablizes SREBP precursors in a RING and proteasome-dependent manner